EC 2.3.1.8: phosphate acetyltransferase (BRENDA) (part 2 of 3)
Reaction: acetyl-CoA + phosphate = CoA + acetyl phosphate

Xu, Q.S.; Shin, D.H.; Pufan, R.; Yokota, H.; Kim, R.; Kim, S.H. Crystal structure of a phosphotransacetylase from Streptococcus pyogenes (2004), Proteins, 55, 479-481.
Organisms: Streptococcus pyogenes
Natural substrates and products: acetyl-CoA + phosphate <=> CoA + acetyl phosphate
Subunits: dimer (crystal structure analysis)
Crystal structure: hanging drop vapor diffusion method
Cloning: expressed as His-tag fusion protein in Escherichia coli BL21(DE3)/pSJS1244
Purification: recombinant protein using His-tag

Iyer, P.P.; Lawrence, S.H.; Luther, K.B.; Rajashankar, K.R.; Yennawar, H.P.; Ferry, J.G.; Schindelin, H. Crystal structure of phosphotransacetylase from the methanogenic archaeon Methanosarcina thermophila (2004), Structure, 12, 559-567.
Organisms: Methanosarcina thermophila
Natural substrates and products: acetyl-CoA + phosphate <=> CoA + acetyl phosphate (integral role in acetate metabolism)
Substrates and products: acetyl-CoA + phosphate <=> CoA + acetyl phosphate
Subunits: dimer (in solution and in crystals)
Molecular weight: 70400 Da (calculated from the deduced amino acid sequence); 71000 Da (gel filtration)
pI: 5.1 (calculated from the deduced amino acid sequence)
Crystal structure: hanging-drop vapor diffusion method
Cloning: expressed in Escherichia coli

Kim, Y.R.; Brinsmade, S.R.; Yang, Z.; Escalante-Semerena, J.; Fierer, J. Mutation of phosphotransacetylase but not isocitrate lyase reduces the virulence of Salmonella enterica serovar Typhimurium in mice (2006), Infect. Immun., 74, 2498-2502.
Organisms: Salmonella enterica
Protein: serovar typhimurium
Natural substrates and products: mutation of phosphotransacetylase reduces the virulence of Salmonella enterica serovar typhimurium in mice

Lawrence, S.H.; Luther, K.B.; Schindelin, H.; Ferry, J.G. Structural and functional studies suggest a catalytic mechanism for the phosphotransacetylase from Methanosarcina thermophila (2006), J. Bacteriol., 188, 1143-1154.
Organisms: Methanosarcina thermophila
Protein: pta (P38503)
Substrates and products: acetyl-phosphate + CoA -> acetyl-CoA + phosphate
KM: 0.037 mM for CoA (23°C, pH 7.2, mutant enzyme S309T); 0.065 mM for CoA (23°C, pH 7.2, wild-type enzyme); 0.067 mM for CoA (23°C, pH 7.2, mutant enzyme S309A); 0.074 mM for CoA (23°C, pH 7.2, mutant enzyme D316E); 0.094 mM for acetyl phosphate (23°C, pH 7.2, mutant enzyme S309A); 0.094 mM for CoA (23°C, pH 7.2, mutant enzyme S309C); 0.116 mM for CoA (23°C, pH 7.2, mutant enzyme R310K); 0.12 mM for CoA (23°C, pH 7.2, mutant enzyme R310A); 0.143 mM for acetyl phosphate (23°C, pH 7.2, mutant enzyme D316E); 0.175 mM for acetyl phosphate (23°C, pH 7.2, mutant enzyme S309T); 0.185 mM for CoA (23°C, pH 7.2, mutant enzyme R310Q); 0.185 mM for acetyl phosphate (23°C, pH 7.2, wild-type enzyme); 0.255 mM for acetyl phosphate (23°C, pH 7.2, mutant enzyme S309C); 0.531 mM for acetyl phosphate (23°C, pH 7.2, mutant enzyme R310K); 0.775 mM for acetyl phosphate (23°C, pH 7.2, mutant enzyme R310Q); 22.5 mM for acetyl phosphate (23°C, pH 7.2, mutant enzyme R310A)
kcat: 6.1 s-1 for CoA (23°C, pH 7.2, mutant enzyme S309C); 11 s-1 for CoA (23°C, pH 7.2, mutant enzyme R310K); 14.5 s-1 for CoA (23°C, pH 7.2, mutant enzyme S309A); 15.4 s-1 for CoA (23°C, pH 7.2, mutant enzyme S309T); 69 s-1 for CoA (23°C, pH 7.2, mutant enzyme R310Q); 230 s-1 for CoA (23°C, pH 7.2, mutant enzyme R310A); 2150 s-1 for CoA (23°C, pH 7.2, mutant enzyme D316E); 5190 s-1 for CoA (23°C, pH 7.2, wild-type enzyme)
Variants: D316E (kcat for the reaction of acetyl phosphate and CoA is 2.4fold lower than wild-type value, Km for CoA is 1.1fold higher than wild-type value, Km for acetyl phosphate is 1.4fold lower than wild-type value); R310A (kcat for the reaction of acetyl phosphate and CoA is 22.6fold lower than wild-type value, Km for CoA is 1.8fold higher than wild-type value, Km for acetyl phosphate is 122fold higher than wild-type value); R310K (kcat for the reaction of acetyl phosphate and CoA is 472fold lower than wild-type value, Km for CoA is 1.8fold higher than wild-type value, Km for acetyl phosphate is 2.9fold higher than wild-type value); R310Q (kcat for the reaction of acetyl phosphate and CoA is 75.2fold lower than wild-type value, Km for CoA is 2.8fold higher than wild-type value, Km for acetyl phosphate is 4.2fold higher than wild-type value); S309A (kcat for the reaction of acetyl phosphate and CoA is 358fold lower than wild-type value, Km for CoA is nearly identical to wild-type value, Km for acetyl phosphate is 1.96fold lower than wild-type value); S309C (kcat for the reaction of acetyl phosphate and CoA is 851fold lower than wild-type value, Km for CoA is1.4 fold higher than wild-type value, Km for acetyl phosphate is 1.4fold higher than wild-type value); S309T (kcat for the reaction of acetyl phosphate and CoA is 337fold lower than wild-type value, Km for CoA is 1.8fold lower than wild-type value, Km for acetyl phosphate is nearly identical to wild-type value)
Crystal structure: hanging drop vapor diffusion method. Crystal structures of phosphotransacetylase in complex with the substrate CoA reveals one CoA (CoA(1)) bound in the proposed active site cleft and an additional CoA (CoA(2)) bound at the periphery of the cleft. The crystal structures indicat that binding of CoA(1) is mediated by a series of hydrogen bonds and extensive van der Waals interactions with the enzyme and that there are fewer of these interactions between CoA(2) and the enzyme
Cloning: expression in Escherichia coli

Lawrence, S.H.; Ferry, J.G. Steady-state kinetic analysis of phosphotransacetylase from Methanosarcina thermophila (2006), J. Bacteriol., 188, 1155-1158.
Organisms: Methanosarcina thermophila
Reaction and mechanism: acetyl-CoA + phosphate = CoA + acetyl phosphate (ternary complex kinetic echanism rather than a ping-pong kinetic mechanism. Sustrates bind to the enzyme in a random order)
Substrates and products: acetyl-phosphate + CoA <=> acetyl-CoA + phosphate (ternary complex kinetic echanism rather than a ping-pong kinetic mechanism. Sustrates bind to the enzyme in a random order)
Inhibitors (-): acetyl-CoA (competitive inhibitor versus CoA when acetyl phosphate is at subsaturating levels but it does not inhibit versus CoA when acetyl phosphate is at saturating levels. Acetyl-CoA is a competitive inhibitor versus acetyl phosphate when CoA is at subsaturating levels but it does not inhibit versus acetyl phosphate when CoA is at saturating levels); desulfo-CoA (competitive inhibitor with respect to CoA, noncompetitive inhibitor with respect to acetyl phosphate); phosphate (competitive inhibitor versus acetyl phosphate when CoA is at saturating or subsaturating levels. Phosphate is a noncompetitive inhibitor versus CoA when acetyl phosphate is at a subsaturating level (0.15 mM), but it does not inhibit versus CoA when acetyl phosphate is at a saturating level (4 mM))
Ki: 0.0013 mM for desulfo-CoA (25°C, pH 7.2, with respect to CoA); 0.0028 mM for desulfo-CoA (25°C, pH 7.2, with respect to acetyl phosphate)
KM: 0.065 mM for CoA (25°C, pH 7.2); 0.096 mM for acetyl phosphate (25°C, pH 7.2); 0.186 mM for acetyl phosphate (25°C, pH 7.2); 0.742 mM for phosphate (25°C, pH 7.2)
kcat: 1500 s-1 for phosphate (25°C, pH 7.2); 1500 s-1 for acetyl phosphate (25°C, pH 7.2); 5190 s-1 for CoA (25°C, pH 7.2); 5190 s-1 for acetyl phosphate (25°C, pH 7.2)
Subunits: dimer (dynamic light scattering)
Molecular weight: 71000 Da (dynamic light scattering)

Brinsmade, S.R.; Escalante-Semerena, J.C. In vivo and in vitro analyses of single-amino acid variants of the Salmonella enterica phosphotransacetylase enzyme provide insights into the function of its N-terminal domain (2007), J. Biol. Chem., 282, 12629-12640.
Organisms: Salmonella enterica
Substrates and products: acetyl-CoA + phosphate -> CoA + acetyl phosphate; CoA + acetyl phosphate <=> acetyl-CoA + phosphate
Metals and ions: KCl (stimulates); KCl (stimulates enzyme activity 2.5-fold)
Activators (+): NH4Cl (maximal stimulation at 40 mM, 3fold); NH4Cl (3fold stimulation at 40 mM. No significant increase in activity above 40 mM); pyruvate (stimulates activity of wild-type enzyme 0.2fold over control, and the activity of the mutant enzyme R252H 3fold over control); pyruvate (stimulates wild-type activity, its effect is potentiated in the variants, being most pronounced on R252H)
Inhibitors (-): NADH (inhibits by changing enzyme conformation, pyruvate counteracts the inhibitory effect of NADH; inhibits by changing the conformation of the enzyme)
Ki: 1.1 mM for NADH (wild type enzyme); 1.1 mM for NADH (37°C, pH 7.5, wild-type enzyme)
KM: 0.1621 mM for CoA (wild-type enzyme); 0.1621 mM for CoA (37°C, pH 7.5, wild-type enzyme); 0.163 mM for CoA (37°C, pH 7.5, mutant enzyme R252H); 0.163 mM for CoA (mutant enzyme R252H); 0.168 mM for CoA (37°C, pH 7.5, mutant enzyme G273D); 0.1683 mM for CoA (mutant enzyme G273D); 0.192 mM for CoA (37°C, pH 7.5, mutant enzyme M294I); 0.192 mM for CoA (mutant enzyme M294I); 0.2812 mM for acetyl-CoA (37°C, pH 7.5, mutant enzyme G273D); 0.2812 mM for acetyl-CoA (mutant enzyme G273D); 0.2814 mM for acetyl-CoA (37°C, pH 7.5, mutant enzyme M294I); 0.2814 mM for acetyl-CoA (mutant enzyme M294I); 0.3293 mM for acetyl-CoA (wild-type enzyme); 0.3293 mM for acetyl-CoA (37°C, pH 7.5, wild-type enzyme); 0.5297 mM for acetyl-CoA (37°C, pH 7.5, mutant enzyme R252H); 0.5297 mM for acetyl-CoA (mutant enzyme R252H); 1.1 mM for phosphate (37°C, pH 7.5, mutant enzyme G273D); 1.1 mM for phosphate (mutant enzyme G273D); 1.3 mM for phosphate (37°C, pH 7.5, mutant enzyme M294I); 1.3 mM for phosphate (mutant enzyme M294I); 1.5 mM for phosphate (wild-type enzyme); 1.5 mM for phosphate (37°C, pH 7.5, wild-type enzyme); 2.8 mM for phosphate (37°C, pH 7.5, mutant enzyme R252H); 2.8 mM for phosphate (mutant enzyme R252H)
kcat: 1.73 s-1 for acetyl-CoA (37°C, pH 7.5, wild-type enzyme, per trimer of His-tagged enzyme); 25 s-1 for acetyl-CoA (37°C, pH 7.5, mutant enzyme R252H, per trimer of His-tagged enzyme); 57.9 s-1 for acetyl-CoA (37°C, pH 7.5, mutant enzyme M294I, per trimer of His-tagged enzyme); 57.9 s-1 for acetyl-CoA (mutant enzyme M294I); 83.1 s-1 for acetyl-CoA (wild-type enzyme); 208.9 s-1 for acetyl-CoA (mutant enzyme R252H); 252.5 s-1 for acetyl-CoA (37°C, pH 7.5, mutant enzyme G273D, per trimer of His-tagged enzyme); 252.5 s-1 for acetyl-CoA (mutant enzyme G273D); 403 s-1 for CoA (37°C, pH 7.5, mutant enzyme M294I, per trimer of His-tagged enzyme); 403.5 s-1 for acetyl phosphate (mutant enzyme M294I); 574.5 s-1 for acetyl phosphate (wild-type enzyme); 574.5 s-1 for CoA (37°C, pH 7.5, wild-type enzyme, per trimer of His-tagged enzyme); 1301 s-1 for CoA (37°C, pH 7.5, mutant enzyme G273D, per trimer of His-tagged enzyme); 1301 s-1 for acetyl phosphate (mutant enzyme G273D); 1480 s-1 for CoA (37°C, pH 7.5, mutant enzyme R252H, per trimer of His-tagged enzyme); 1480 s-1 for acetyl phosphate (mutant enzyme R252H)
Variants: G273D (kcat for reaction with acetyl-CoA and phosphate is 3fold higher than wild-type value, kcat for reaction with CoA and acetyl phosphate is 2.3fold higher than wild-type value. Mutant enzyme shows less aggregation than wild type enzyme); G273D (kcat/Km for CoA is 2.2fold higher than wild-type value. kcat/KM for acetoacetyl-CoA is 3.6fold higher than wild-type value. Lower proportion of large enzyme aggregates compared with wild-type enzyme); M294I (kcat for reaction with acetyl-CoA and phosphate is 143fold lower than wild-type value, kcat for reaction with CoA and acetyl phosphate is 1.4fold lower than wild-type value. Mutant enzyme shows less aggregation than wild type enzyme); M294I (kcat/Km for CoA is 1.7fold higher than wild-type value. kcat/KM for acetoacetyl-CoA is 1.2lower higher than wild-type value. Lower proportion of large enzyme aggregates compared with wild-type enzyme); R252H (kcat for reaction with acetyl-CoA and phosphate is 2.5fold higher than wild-type value, kcat for reaction with CoA and acetyl phosphate is 2.5fold higher than wild-type value. No inhibition by NADH. Mutant enzyme shows less aggregation than wild type enzyme); R252H (kcat/Km for CoA is 2.6fold higher than wild-type value. kcat/KM for acetoacetyl-CoA is 1.6fold higher than wild-type value. Lower proportion of large enzyme aggregates compared with wild-type enzyme)
Subunits: hexamer (it is possible that native Pta is a dimer of trimers); trimer (wild-type enzyme is a trimer. Pta variants formmore hexamer than the wild-typ protein)
Molecular weight: 490000 Da (gel filtration)
pH optimum: 7.5
pH range: 7-8.5 (pH 7.0: about 50% of maximal activity, pH 8.5: about 60% of maximal activity)
Cloning: expression in Escherichia coli

Xu, Q.S.; Jancarik, J.; Lou, Y.; Kuznetsova, K.; Yakunin, A.F.; Yokota, H.; Adams, P.; Kim, R.; Kim, S.H. Crystal structures of a phosphotransacetylase from Bacillus subtilis and its complex with acetyl phosphate (2005), J. Struct. Funct. Genomics, 6, 269-279.
Organisms: Bacillus subtilis
Crystal structure: hanging drop vapor diffusion method, crystal structures of the enzyme at 2.75 A resolution and its complex with acetyl phosphate at 2.85 A resolution
Cloning: expression in Escherichia coli

Starai, V.J.; Garrity, J.; Escalante-Semerena, J.C. Acetate excretion during growth of Salmonella enterica on ethanolamine requires phosphotransacetylase (EutD) activity, and acetate recapture requires acetyl-CoA synthetase (Acs) and phosphotransacetylase (Pta) activities (2005), Microbiology, 151, 3793-3801.
Organisms: Salmonella enterica
Protein: eutD (P41790), pta (Q8ZND6)
Natural substrates and products: acetyl-CoA + phosphate -> CoA + acetyl phosphate (acetate excretion during growth of Salmonella enterica on ethanolamine requires phosphotransacetylase (EutD) activity, and acetate recapture requires acetyl-CoA synthetase (Acs) and phosphotransacetylase (Pta) activities); CoA + acetyl phosphate -> acetyl-CoA + phosphate (acetate excretion during growth of Salmonella enterica on ethanolamine requires phosphotransacetylase (EutD) activity, and acetate recapture requires acetyl-CoA synthetase (Acs) and phosphotransacetylase (Pta) activities)
Names used: phosphotransacetylase EutD; phosphotransacetylase Pta

Gorzynska, A.K.; Denger, K.; Cook, A.M.; Smits, T.H. Inducible transcription of genes involved in taurine uptake and dissimilation by Silicibacter pomeroyi DSS-3T (2006), Arch. Microbiol., 185, 402-406.
Organisms: Ruegeria pomeroyi
Protein: pta (Q5LMK3) (DSS-3)
Natural substrates and products: CoA + acetyl phosphate -> acetyl-CoA + phosphate (involved in taurine catabolism)
Source tissue: culture condition:taurine-grown cell (effectively absent in acetate grown cells, also absent in cysteate-grown cells)
Names used: phosphate acetyltransferase; PTA

Veit, A.; Rittmann, D.; Georgi, T.; Youn, J.W.; Eikmanns, B.J.; Wendisch, V.F. Pathway identification combining metabolic flux and functional genomics analyses: acetate and propionate activation by Corynebacterium glutamicum (2009), J. Biotechnol., 140, 75-83.
Organisms: Corynebacterium glutamicum
Natural substrates and products: acetyl-CoA + phosphate -> CoA + acetyl phosphate
Substrates and products: propionyl-CoA + phosphate -> CoA + propionyl phosphate
Cofactors: acetyl-CoA
Names used: phosphotransacetylase; PTA

Castano-Cerezo, S.; Pastor, J.; Renilla, S.; Bernal, V.; Iborra, J.; Canovas, M. An insight into the role of phosphotransacetylase (pta) and the acetate/acetyl-CoA node in Escherichia coli (2009), Microb. Cell Fact., 8, 54.
Organisms: Escherichia coli, Escherichia coli BW25113
Protein: wild-type, acs and pta deletion mutants [Escherichia coli, Escherichia coli BW25113]
Natural substrates and products: acetyl-CoA + phosphate -> CoA + acetyl phosphate [Escherichia coli, Escherichia coli BW25113]
Cofactors: acetyl-CoA [Escherichia coli]
pH optimum: 7.8 (activity assay) [Escherichia coli]
Temperature optimum: 37 °C (activity assay) [Escherichia coli]
Names used: phosphotransacetylase [Escherichia coli]; PTA [Escherichia coli]

Nemeti, B.; Gregus, Z. Mechanism of thiol-supported arsenate reduction mediated by phosphorolytic-arsenolytic enzymes: I. The role of arsenolysis (2009), Toxicol. Sci., 110, 270-281.
Organisms: Clostridium kluyveri, Methanosarcina thermophila
Natural substrates and products: acetyl-CoA + phosphate -> CoA + acetyl phosphate [Clostridium kluyveri, Methanosarcina thermophila]
Substrates and products: acetyl-CoA + arsenate -> CoA + acetyl arsenate [Clostridium kluyveri, Methanosarcina thermophila]
Cofactors: acetyl-CoA [Clostridium kluyveri, Methanosarcina thermophila]
Names used: phosphotransacetylase [Clostridium kluyveri, Methanosarcina thermophila]; PTA [Clostridium kluyveri, Methanosarcina thermophila]

Gregus, Z.; Roos, G.; Geerlings, P.; Nemeti, B. Mechanism of thiol-supported arsenate reduction mediated by phosphorolytic-arsenolytic enzymes: II. Enzymatic formation of arsenylated products susceptible for reduction to arsenite by thiols (2009), Toxicol. Sci., 110, 282-292.
Organisms: Methanosarcina thermophila
Natural substrates and products: acetyl-CoA + phosphate -> CoA + acetyl phosphate
Substrates and products: acetyl-CoA + arsenate -> CoA + acetyl arsenate
Cofactors: acetyl-CoA
Names used: phosphotransacetylase; PTA

Campos-Bermudez, V.A.; Bologna, F.P.; Andreo, C.S.; Drincovich, M.F. Functional dissection of Escherichia coli phosphotransacetylase structural domains and analysis of key compounds involved in activity regulation (2010), FEBS J., 277, 1957-1966.
Organisms: Escherichia coli
Protein: pta (P0A9M8)
Substrates and products: acetyl phosphate + CoA <=> acetyl-CoA + phosphate; acetyl-CoA + phosphate <=> acetyl Phosphate + CoA
KM: 0.029 mM for acetyl-CoA (mutant Pta-F1, pH 8.0, 30°C S0.5-value, Hill constant 2.1); 0.039 mM for acetyl-CoA (mutant Pta-F1, pH 8.0, 30°C, S0.5-value, Hill constant 1.3); 0.045 mM for acetyl-CoA (wild-type, pH 8.0, 30°C, S0.5-value, Hill constant 1.3); 0.058 mM for acetyl-CoA (mutant Pta-F1, pH 8.0, 30°C, S0.5-value, Hill constant 1.8); 0.059 mM for CoA (mutant Pta-F1, pH 8.0, 30°C); 0.062 mM for CoA (mutant Pta-F1, pH 8.0, 30°C); 0.066 mM for CoA (mutant Pta-F1, pH 8.0, 30°C, Hill-constant 1.6); 0.067 mM for CoA (wild-type, pH 8.0, 30°C, Hill-constatn 1.7); 0.9 mM for acetyl phosphate (wild-type, pH 8.0, 30°C); 1.1 mM for acetyl phosphate (mutant Pta-F1, pH 8.0, 30°C); 1.5 mM for phosphate (mutant Pta-F1, pH 8.0, 30°C); 1.7 mM for acetyl phosphate (mutant Pta-F1, pH 8.0, 30°C); 1.9 mM for phosphate (mutant Pta-F1, pH 8.0, 30°C); 2.1 mM for phosphate (wild-type, pH 8.0, 30°C); 2.4 mM for acetyl phosphate (mutant Pta-F1, pH 8.0, 30°C); 3 mM for phosphate (mutant Pta-F1, pH 8.0, 30°C)
kcat: 0.03 s-1 for acetyl-CoA (mutant Pta-F1, pH 8.0, 30°C); 0.15 s-1 for acetyl phosphate (mutant Pta-F1, pH 8.0, 30°C); 0.23 s-1 for acetyl-CoA (mutant Pta-F1, pH 8.0, 30°C); 0.43 s-1 for acetyl-CoA (mutant Pta-F1, pH 8.0, 30°C); 1.56 s-1 for acetyl phosphate (mutant Pta-F1, pH 8.0, 30°C); 2.16 s-1 for acetyl phosphate (mutant Pta-F1, pH 8.0, 30°C); 29.6 s-1 for acetyl-CoA (wild-type, pH 8.0, 30°C); 227 s-1 for acetyl phosphate (wild-type, pH 8.0, 30°C)
Function: physiological function (the substrate-binding site is located at the C-terminal PTA-PTB domain. The N-terminal P-loop NTPase domain is involved in expression of the maximal catalytic activity, stabilization of the hexameric native state, and phosphate acetyltransferase activity regulation by NADH, ATP, phosphoenolpyruvate, and pyruvate. The truncated protein Pta-F3 is able to complement the growth on acetate of an Escherichia coli mutant defective in acetyl-CoA synthetase and phosphate acetyltransferase activity)
Variants: construction of truncated mutants Pta-F1, consisting of the PTA-PTB domains, mutant Pta-F2, consisting of the PTA-PTB domains plus part of the DRTGG motif, and Pta-F3, consisting of the PTA-PTB domains plus the complete DRTGG motif. CD spectra for Pta-F1, Pta-F2 and Pta-F3 are comparable, but not identical, to the spectrum of the entire protein
Subunits: x * 77000, SDS-PAGE, recombinant protein
Molecular weight: 77000 Da (x * 77000, SDS-PAGE, recombinant protein)
Names used: PTA

Bologna, F.P.; Campos-Bermudez, V.A.; Saavedra, D.D.; Andreo, C.S.; Drincovich, M.F. Characterization of Escherichia coli EutD: a phosphotransacetylase of the ethanolamine operon (2010), J. Microbiol., 48, 629-636.
Organisms: Escherichia coli
Substrates and products: acetyl phosphate + CoA <=> acetyl-CoA + phosphate; acetyl-CoA + phosphate <=> acetyl Phosphate + CoA
Activators (+): not significant efects: NADH, ATP, phosphoenol pyruvate and aspartate, even at concentrations as high as 10 mM; pyruvate (156% of activation at 5 mM)
KM: 0.0095 mM for acetyl-CoA (pH 7.8, 30°C); 0.0327 mM for CoA (pH 7.8, 30°C); 0.312 mM for acetyl phosphate (pH 7.8, 30°C)
kcat: 120 s-1 for acetyl-CoA (pH 7.8, 30°C); 415 s-1 for acetyl phosphate (pH 7.8, 30°C)
kcat/KM: 1300 mM-1 s-1 for acetyl phosphate (pH 7.8, 30°C); 12600 mM-1 s-1 for CoA (pH 7.8, 30°C); 12600 mM-1 s-1 for acetyl-CoA (pH 7.8, 30°C)
Function: physiological function (expression of phosphate acetyltransferase eutD restOres the ability of a strain lacking phosphate acetyltransferase pta and acetate kinase to grow on acetate as sole carbon source)
Subunits: dimer (2 * 36000, SDs-PAGE, recombinant protein)
Molecular weight: 36000 Da (2 * 36000, SDs-PAGE, recombinant protein); 79500 Da (gel filtration)
Names used: EutD

Dimou, M.; Venieraki, A.; Liakopoulos, G.; Katinakis, P. Cloning, characterization and transcriptional analysis of two phosphate acetyltransferase isoforms from Azotobacter vinelandii (2011), Mol. Biol. Rep., 38, 3653-3663.
Organisms: Azotobacter vinelandii
Protein: pta-2 (C1DER7), pta-1 (C1DQG8) (pta-2 (C1DER7): isoform Pta-2; pta-1 (C1DQG8): isoform Pta-1)
Substrates and products: acetyl phosphate + CoA -> acetyl-CoA + phosphate; acetyl phosphate + CoA <=> acetyl-CoA + phosphate (with isoform Pta-2, reaction is irreversible, no acetyl phosphate forming reaction can be detected); acetyl-CoA + phosphate -> acetyl Phosphate + CoA
Inhibitors (-): acetyl phosphate (substrate inhibition; substrate inhibition); CoA (substrate inhibition; substrate inhibition); phosphate (substrate inhibition; substrate inhibition)
Ki: 0.04 mM for CoA (pH 7.2, 35°C); 0.1 mM for CoA (pH 7.2, 35°C); 5.2 mM for acetyl phosphate (pH 7.2, 35°C); 12 mM for acetyl phosphate (pH 7.2, 35°C); 19 mM for phosphate (pH 7.2, 35°C)
KM: 0.05 mM for acetyl-CoA (pH 7.2, 35°C); 0.2 mM for CoA (pH 7.2, 35°C); 0.3 mM for CoA (pH 7.2, 35°C); 0.5 mM for acetyl phosphate (pH 7.2, 35°C); 1 mM for acetyl phosphate (pH 7.2, 35°C); 11 mM for phosphate (pH 7.2, 35°C)
Expression: gene is expressed during exponential growth on glucose or acetate and is downregulated in the stationary phase; up-regulated (availabity of ammonium during growth on acetate results in upregulation)
Subunits: x * 76000, SDS-PAGE, recombinant protein; x * 77000, SDS-PAGE, recombinant protein
Molecular weight: 76000 Da (x * 76000, SDS-PAGE, recombinant protein); 77000 Da (x * 77000, SDS-PAGE, recombinant protein)
Cloning: expression in Escherichia coli

Dimou, M.; Venieraki, A.; Zografou, C.; Katinakis, P. The cytoplasmic cyclophilin from Azotobacter vinelandii interacts with phosphate acetyltransferase isoforms enhancing their in vitro activity (2012), Mol. Biol. Rep., 39, 4135-4143.
Organisms: Azotobacter vinelandii
Protein: pta-2 (C1DER7), pta-1 (C1DQG8) (pta-2 (C1DER7): isoform Pta-2; pta-1 (C1DQG8): isoform Pta-1)
Substrates and products: acetyl phosphate + CoA -> acetyl-CoA + phosphate; acetyl-CoA + phosphate -> acetyl Phosphate + CoA
Activators (+): PPIB (cytoplasmic cytophilin, interaction with phosphate acetyltransferase leads to enhanced activity and alteration in Km value. PPIase activity is not essential for these interactions, as PPIB F99A active site mutant still interacts with phosphate acetyltransferase, but PPIB activity is responsible for the observed phosphate acetyltransferase activity enhancement)
KM: 0.041 mM for acetyl-CoA (pH 7.2, 35°C, presence of 10fold molar excess of activator PPIB); 0.13 mM for CoA (pH 7.2, 35°C, presence of 10fold molar excess of activator PPIB); 0.219 mM for CoA (pH 7.2, 35°C, presence of 10fold molar excess of activator PPIB); 0.464 mM for acetyl phosphate (pH 7.2, 35°C, presence of 10fold molar excess of activator PPIB); 0.616 mM for acetyl phosphate (pH 7.2, 35°C, presence of 10fold molar excess of activator PPIB); 12.3 mM for phosphate (pH 7.2, 35°C, presence of 10fold molar excess of activator PPIB)
Names used: Pta-1; Pta-2

Kushkevych, I.V. Activity and kinetic properties of phosphotransacetylase from intestinal sulfate-reducing bacteria (2015), Acta Biochim. Pol., 62, 103-108.
Organisms: Desulfomicrobium sp., Desulfomicrobium sp. Rod-9, Desulfovibrio piger, Desulfovibrio piger Vib-7
Natural substrates and products: acetyl-CoA + phosphate => CoA + acetyl phosphate [Desulfovibrio piger, Desulfomicrobium sp., Desulfomicrobium sp. Rod-9, Desulfovibrio piger Vib-7]
KM: 3.36 mM for acetyl-CoA (at pH 8.0 and 25°C) [Desulfovibrio piger]; 5.97 mM for acetyl-CoA (at pH 8.0 and 25°C) [Desulfomicrobium sp.]
pH optimum: 8 [Desulfovibrio piger, Desulfomicrobium sp.]
Temperature optimum: 30-35 °C [Desulfovibrio piger, Desulfomicrobium sp.]
Names used: acetyl-S-CoA: orthophosphate acetyltransferase [Desulfovibrio piger, Desulfomicrobium sp.]; phosphotransacetylase [Desulfovibrio piger, Desulfomicrobium sp.]

Argyros, D.A.; Tripathi, S.A.; Barrett, T.F.; Rogers, S.R.; Feinberg, L.F.; Olson, D.G.; Foden, J.M.; Miller, B.B.; Lynd, L.R.; Hogsett, D.A.; Caiazza, N.C. High ethanol titers from cellulose by using metabolically engineered thermophilic, anaerobic microbes (2011), Appl. Environ. Microbiol., 77, 8288-8294.
Organisms: Acetivibrio thermocellus, Acetivibrio thermocellus DSM 1237
Protein: pta (O52593) [Acetivibrio thermocellus, Acetivibrio thermocellus DSM 1237]
Application: biotechnology (genetic tools for use in Clostridium thermocellum that allow creation of unmarked mutations while using a replicating plasmid. The strategy employs counter-selections developed from the native Clostridium thermocellum hpt gene and the Thermoanaerobacterium saccharolyticum tdk gene and is used to delete the genes for both lactate dehydrogenase (Ldh) and phosphotransacetylase (Pta)) [Acetivibrio thermocellus]; synthesis (a lactate dehydrogenase (Ldh) and phosphotransacetylase (Pta) deletion strain is evolved for 2,000 h, resulting in a stable strain with 40:1 ethanol selectivity and a 4.2-fold increase in ethanol yield over the wild-type strain. In a coculture of organic acid-deficient engineered strains of both Clostridium thermocellum and Thermoanaerobacterium saccharolyticum, fermentation of 92 g/liter Avicel results in 38 g/liter ethanol, with acetic and lactic acids below detection limits, in 146 h. engineering is based on a phosphoribosyl transferase (Hpt) deletion strain, which produces acetate, lactate, and ethanol in a ratio of 1.7:1.5:1.0, similar to the 2.1:1.9:1.0 ratio produced by the wild type. The Hpt/Ldh double mutant strain does not produce significant levels of lactate and has a 1.4:1.0 ratio of acetate to ethanol. Similarly, the Hpt/Pta double mutant strain does not produce acetate and has a 1.9:1.0 ratio of lactate to ethanol. The Hpt/Ldh/Pta triple mutant strain achieves ethanol selectivity of 40:1 relative to organic acids) [Acetivibrio thermocellus]
Names used: phosphate acetyltransferase [Acetivibrio thermocellus]; PTA [Acetivibrio thermocellus]

Taylor, T.; Ingram-Smith, C.; Smith, K.S. Biochemical and Kinetic Characterization of the eukaryotic phosphotransacetylase class IIa enzyme from Phytophthora ramorum (2015), Eukaryot. Cell, 14, 652-660.
Organisms: Phytophthora ramorum
Natural substrates and products: acetyl-CoA + phosphate <=> CoA + acetyl phosphate
Metals and ions: K+ (maximum activity in the presence of 20 mM KCl); NH4+ (maximum activity in the presence of 20 mM NH4Cl)
Activators (+): dithiothreitol (maxmimum activity in the presence of 1 mM dithiothreitol); pyruvate (isoform PtaII has 133% activity in the presence of 0.05 mM pyruvate)
Inhibitors (-): ADP; AMP (complete loss of activity at 3 mM AMP); ATP; fructose-1,6-bisphosphate (1 mM), oxaloacetate (1 mM), 2-oxoglutarate (1.5 mM), and citrate (1.5 mM) have no effect on enzyme activity; NAD+ (potent inhibitor); NADH (potent inhibitor); NADP+ (potent inhibitor); NADPH (potent inhibitor); phosphoenolpyruvate; pyruvate (inhibitory at 0.5 mM)
IC50: 0.052 mM for NADH (mutant enzyme G300D, at pH 8.0 and 37°C); 0.053 mM for AMP (mutant enzyme G300D, at pH 8.0 and 37°C); 0.074 mM for phosphoenolpyruvate (mutant enzyme G300D, at pH 8.0 and 37°C); 0.081 mM for NADP+ (mutant enzyme G300D, at pH 8.0 and 37°C); 0.133 mM for ATP (mutant enzyme G300D, at pH 8.0 and 37°C); 0.135 mM for NADP+ (wild type enzyme, at pH 8.0 and 37°C); 0.275 mM for NADH (wild type enzyme, at pH 8.0 and 37°C); 0.287 mM for AMP (wild type enzyme, at pH 8.0 and 37°C); 0.736 mM for ATP (wild type enzyme, at pH 8.0 and 37°C); 1.018 mM for phosphoenolpyruvate (wild type enzyme, at pH 8.0 and 37°C)
Variants: G300A (the mutant of isoform PtaII shows reduced activity compared to the wild type enzyme); G300D (the mutant of isoform PtaII shows reduced activity compared to the wild type enzyme)
Temperature optimum: 37 °C (isoform PtaII1)
Cloning: expressed in Escherichia coli Rosetta 2(DE3) pLysS cells
Purification: HisTrap HP Ni2+ affinity column chromatography
Names used: phosphotransacetylase; PTA; PtaII1 (isoform); PtaII2 (isoform)

Saigo, M.; Golic, A.; Alvarez, C.E.; Andreo, C.S.; Hogenhout, S.A.; Mussi, M.A.; Drincovich, M.F. Metabolic regulation of phytoplasma malic enzyme and phosphotransacetylase supports the use of malate as an energy source in these plant pathogens (2014), Microbiology, 160, 2794-2806.
Organisms: Candidatus Phytoplasma
Natural substrates and products: acetyl-CoA + phosphate -> CoA + acetyl phosphate
Inhibitors (-): ATP
Cloning: expressed in Escherichia coli BL21(DE3) cells
Purification: Niquel-NTA column chromatography
Names used: aster yellows witches'-broom phosphotransacetylase-like enzyme; AYWB-PduL; phosphotransacetylase; PTA

Patil, Y.; Junghare, M.; Müller, N. Fermentation of glycerol by Anaerobium acetethylicum and its potential use in biofuel production (2017), Microb. Biotechnol., 10, 203-217 .
Organisms: Anaerobium acetethylicum
Substrates and products: enzymes is confirmed by total proteome analysis of glycerol-grown cells
Function: metabolism (anaerobic fermentative metabolism of glycerol. Proteome analysis as well as enzyme assays performed in cell-free extracts demonstrate that glycerol is degraded via glyceraldehyde-3-phosphate, which is further metabolized through the lower part of glycolysis leading to formation of mainly ethanol and hydrogen)
Application: biofuel production (proteome analysis as well as enzyme assays performed in cell-free extracts demonstrates that glycerol is degraded via glyceraldehyde-3-phosphate, which is further metabolized through the lower part of glycolysis leading to formation of mainly ethanol and hydrogen. Fermentation of glycerol to ethanol and hydrogen by this bacterium represents a remarkable option to add value to the biodiesel industries by utilization of surplus glycerol)

Varma, P.; Adimulam, Y.; Subrahmanyam, K. In silico virtual screening of PubChem compounds against phosphotransacetylase, a putative drug target for Staphylococcus aureus (2017), Int. J. Comput. Biol. Drug Des., 10, 39-48 .
Organisms: Staphylococcus aureus, Staphylococcus aureus MRSA 252
Protein: pta (Q6GJ80) [Staphylococcus aureus, Staphylococcus aureus MRSA 252]
Inhibitors (-): 2-[(1S)-1-[(N-acetyl-L-alanyl)amino]ethyl]-1,3-oxazol-5-yl diphenyl phosphate (inhibitor identified by in silico screening, dock score -191.515 kcal/mol) [Staphylococcus aureus]; in silico virtual screening of PubChem compounds with enhanced binding energies when compared with acetyl phosphate [Staphylococcus aureus]
Names used: PTA [Staphylococcus aureus]